Text mining of the figure suggests these Homo sapiens genes: ATM, CPA3, CDCA8, IRF1, CPA1, EMD

Caption: A) Conserved biosynthetic steps in pathway, with CPAS gene (red) serving as a sequence tag. B) CPAS sequencing of various soil samples (orange dots) in America, leading to AZ25 soil sample (red dot) that likely contains novel clusters. C) Phylogenetic tree of known CPAS gene sequences, alongside with the hys and red sequences (boxed) that were amplified from AZ25.
Paper: Targeted metagenomics: finding rare tryptophan dimer natural products in the environment. Fang-Yuan Chang, et al. J Am Chem Soc. ;137(18):6044-6052. PMC4839266, F1
Pathway figure: Targeted metagenomics: finding rare tryptophan dimer natural products in the environment
